CCN1 (cellular communication network factor 1)
Homo sapiens, OmniPath curated transcription factor targets

Targets, with the resources that list them (2):
- RARA (retinoic acid receptor alpha): KEGG
- PML (PML nuclear body scaffold): KEGG
